Copanlisib (USAN/INN)
KEGG drug D10867

Properties
- Formula: C23H28N8O4
- Exact mass: 480.2234
- Mol weight: 480.52

Efficacy
- Antineoplastic, Phosphatidylinositol 3-kinase inhibitor

Targets
- PIK3CA
- PIK3CD

Pathways of the targets
- PI3K-Akt signaling pathway (hsa04151)
- Pathways in cancer (hsa05200)

Metabolism
- Enzyme: CYP3A; CYP1A1

Class
- Antineoplastic
- DG03139  PI3K inhibitor
- Metabolizing enzyme substrate
- DG01891  CYP1A1 substrate
- DG01633  CYP3A/CYP3A4 substrate

Classification
- Anatomical Therapeutic Chemical (ATC) classification > L ANTINEOPLASTIC AND IMMUNOMODULATING AGENTS > L01 ANTINEOPLASTIC AGENTS > L01E PROTEIN KINASE INHIBITORS > L01EM Phosphatidylinositol-3-kinase (Pi3K) inhibitors > L01EM02 Copanlisib
- Drug groups > Antineoplastic > DG03139  PI3K inhibitor > DG01926  Copanlisib
- Drug groups > Metabolizing enzyme substrate > DG01891  CYP1A1 substrate > DG01926  Copanlisib
- Drug groups > Metabolizing enzyme substrate > DG01633  CYP3A/CYP3A4 substrate > DG01926  Copanlisib
- Target-based classification of drugs > Enzymes > Transferases (EC2) > Phosphotransferase > PIK3CA
- Target-based classification of drugs > Enzymes > Transferases (EC2) > Phosphotransferase > PIK3CD
- New drug approvals in the USA [br08319.html] > New molecular entities and new therapeutic biological products
- New drug approvals in the USA, Europe and Japan [br08328.html] > Approval dates by FDA, EMA and PMDA
- Drug metabolizing enzymes and transporters [br08309.html] > Drug metabolizing enzymes

Comment
- ATC code: L01EM02
- Chemical structure group: DG01926

Cross-references
- CAS: 1032568-63-0
- PubChem: 319902667
- ChEBI: 173077
- PDB-CCD: 6E2[PDBj]
